Upstream mediators of TXNIP signaling
Role of Thioredoxin-Interacting Protein in Diseases and Its Therapeutic Outlook. Naila Qayyum, et al. Int J Mol Sci. 2021 Mar;22(5):2754. PMC7963165, F1

Upstream mediators of TXNIP signaling. Possible signaling mechanisms by which TXNIP launches abnormal signaling resulting in disease symptoms may include the following. In glucose metabolism, the elevation in glucose uptake correlates with an increase in mRNA expression of Glut1, which is supported by TXNIP regulation; the blue line indicates the modulation of glucose metabolism via inhibition of its breakdown and uptake; TLR4 action mediated by MyD88 activates the NF-κB pathway, where it interacts with the main intermediaries of inflammation in a TXNIP/NLRP3-associated manner and alleviates pyroptosis; upregulated oxidative stress and multiple upstream intermediaries upregulate ROS, which further elevates TXNIP expression, thereby disrupting the interaction of TXN and ASK1. Hence, liberated ASK1 upon interaction with caspase 3 leads to generic apoptosis; the ERS-mediated TXNIP-associated inflammasome pathway drives apoptosis and inflammation with an eventual release of cytokines (IL-1β and IL-18). Inflammatory-pathway upstream inducers include ROS, glucose, and ERS. ERS: endoplasmic-reticulum stress; PERK: protein kinase RNA-like ER kinase; IRE1α: inositol-requiring enzyme 1α; eIF-2α: eukaryotic translation initiation factor 2α; TLR4: toll-like receptor 4; TXN: thioredoxin; TXNR: thioredoxin reductase; TXNIP: thioredoxin-interacting protein; NLRP3 inflammasome: Nod-like receptor protein 3 inflammasome; IL-1β: interleukin 1β; ATF5: activating transcription factor 5; ChREBP: carbohydrate response element–binding protein; ROS: reactive oxygen species; ASK1: apoptosis signal-regulating kinase; Overexpression(↑); Inhibition(⊣); Involving intermediaries (⇢).

Candidate Homo sapiens genes, from OCR of the figure and alias matching: TLR4, MYD88, TXN, ATF5, TXNIP, NLRP3, PTEN, GSDMD
